acetohydroxybutanoate synthase / acetolactate synthase

Organism: Escherichia coli K-12

Reactions catalysed
2-Ketobutyric acid + Hydrogen Ion + Pyruvic acid => Carbon dioxide + (S)-2-Aceto-2-hydroxybutanoic acid
Pyruvic acid => Carbon dioxide + 2-Acetolactate 

Subunits
Acetolactate synthase isozyme 2 large subunit (ilvG, UniProt P00892), EC 2.2.1.6. Amino acid transport and metabolism. Catalyzes the first step in the biosynthesis of branched-chain amino acids.
Acetolactate synthase isozyme 2 small subunit (ilvM, UniProt P0ADG1), EC 2.2.1.6. Involved in acetolactate synthase activity. 2 pyruvate = 2-acetolactate + CO(2).